Pathway: CTP biosynthesis via de novo pathway
Organism: Chlorobaculum tepidum (strain ATCC 49652 / DSM 12025 / NBRC 103806 / TLS) (Chlorobium tepidum)

Class: Pyrimidine metabolism

Sub-pathway: UDP from UMP (UMPK route)
Step 1 of 1: Uridylate kinase, gene pyrH (CT1779), UniProt P59003, EC 2.7.4.22
  UMP + ATP = UDP + ADP [RHEA:24400]
  Regulation: Allosterically activated by GTP. Inhibited by UTP.
  Location: Cytoplasm
  Evidence for the pathway: by sequence model

Sub-pathway: CTP from UDP
Step 2 of 2: CTP synthase, gene pyrG (CT0142), UniProt P59040, EC 6.3.4.2
  UTP + L-glutamine + ATP + H2O = CTP + L-glutamate + ADP + phosphate + 2 H(+) [RHEA:26426]
  L-glutamine + H2O = L-glutamate + NH4(+) [RHEA:15889]
  UTP + NH4(+) + ATP = CTP + ADP + phosphate + 2 H(+) [RHEA:16597]
  Regulation: Allosterically activated by GTP, when glutamine is the substrate; GTP has no effect on the reaction when ammonia is the substrate. The allosteric effector GTP functions by stabilizing the protein conformation that binds the tetrahedral intermediate(s) formed during glutamine hydrolysis. Inhibited by the product CTP, via allosteric rather than competitive inhibition.
  Function: Catalyzes the ATP-dependent amination of UTP to CTP with either L-glutamine or ammonia as the source of nitrogen. Regulates intracellular CTP levels through interactions with the four ribonucleotide triphosphates.
  Evidence for the pathway: by sequence model
